Organism: Homo sapiens

Subunits
Hermansky-Pudlak syndrome 3 protein (HPS3, UniProt Q969F9). Involved in early stages of melanosome biogenesis and maturation.
Hermansky-Pudlak syndrome 5 protein (HPS5, UniProt Q9UPZ3). May regulate the synthesis and function of lysosomes and of highly specialized organelles, such as melanosomes and platelet dense granules. Regulates intracellular vesicular trafficking in fibroblasts. May be involved in the regulation of general functions of integrins.
Hermansky-Pudlak syndrome 6 protein (HPS6, UniProt Q86YV9). May regulate the synthesis and function of lysosomes and of highly specialized organelles, such as melanosomes and platelet dense granules.

Enzyme or complex: BLOC-2 complex (biogenesis of lysosome-related organelles complex 2)